Role of irisin-involved integrin signaling cascade in modulating tumor microenvironment remodeling
Potential Roles of Muscle-Derived Extracellular Vesicles in Remodeling Cellular Microenvironment: Proposed Implications of the Exercise-Induced Myokine, Irisin. Samuel Darkwah, et al. Front Cell Dev Biol. 2021;9:634853. PMC7892973, Figure 2

Potential role of irisin-involved integrin signaling cascade in modulating tumor microenvironment remodeling. Irisin exerts anti-inflammatory and cancer suppressing effects through the reduction in proinflammatory cytokines; via regulation of TLR4/MyD88 downstream signaling (Mazur-Bialy et al., ,). IL-6 induced EMT is regulated by irisin through STAT3/Snail signaling pathways in osteosarcoma (Kong et al., ). EMT inhibition is mediated by irisin signaling via the inhibition of PI3K/AKT pathway in lung cancer cells (Shao et al., ). Activation of CD81/integrin-mediated FAK signaling in response to irisin regulate cell survival, proliferation and migration (Oguri et al., ).

Text mining of the figure suggests these Homo sapiens genes: FNDC5, CD81, MYD88, STAT3, TRAF6, RHOA, MTOR, TLR4
